MNXR115975: ATP:hygromycin-B 7''-O-phosphotransferase

Reaction: H(+) (MNXM1) + ADP (MNXM40333) + 7''-O-phosphohygromycin B (MNXM736191) = ATP (MNXM3) + hygromycin B (MNXM732871)
Mass and charge balanced.
Compounds:
- H(+) (MNXM1; mnx:PROTON), H, charge 1, SMILES [H+]
- ADP (MNXM40333; chebi:456216), C10H12N5O10P2, charge -3, SMILES NC1=NC=NC2=C1N=CN2[C@@H]1O[C@H](COP(=O)([O-])OP(=O)([O-])[O-])[C@@H](O)[C@H]1O
- 7''-O-phosphohygromycin B (MNXM736191; metacycM:7-O-PHOSPHOHYGROMYCIN-B), C20H39N3O16P, charge 1, SMILES C[NH2+][C@H]1C[C@@H]([NH3+])[C@H](O)[C@@H](O[C@@H]2O[C@H](CO)[C@H](O)[C@@H]3OC4(O[C@H]23)O[C@H]([C@H]([NH3+])COP(=O)([O-])[O-])[C@H](O)[C@H](O)[C@H]4O)[C@@H]1O
- ATP (MNXM3; chebi:30616), C10H12N5O13P3, charge -4, SMILES NC1=NC=NC2=C1N=CN2[C@@H]1O[C@H](COP(=O)([O-])OP(=O)([O-])OP(=O)([O-])[O-])[C@@H](O)[C@H]1O
- hygromycin B (MNXM732871; metacycM:HYGROMYCIN-B), C20H40N3O13, charge 3, SMILES C[NH2+][C@H]1C[C@@H]([NH3+])[C@H](O)[C@@H](O[C@@H]2O[C@H](CO)[C@H](O)[C@@H]3OC4(O[C@H]23)O[C@H]([C@H]([NH3+])CO)[C@H](O)[C@H](O)[C@H]4O)[C@@H]1O
EC numbers: 2.7.1.119 (hygromycin-B 7''-O-kinase)

The same reaction in each source database:
- MetaCyc HYGROMYCIN-B-KINASE-RXN: hygromycin B + ATP => 7''-O-phosphohygromycin B + ADP + H+
- ModelSEED rxn19920 (ATP:hygromycin-B 7''-O-phosphotransferase; HYGROMYCIN-B-KINASE-RXN.c; hygromycin B phosphotransferase; hygromycin-B 7''-O-kinase; hygromycin-B kinase (ambiguous)): ATP + Hygromycin B = ADP + H+ + 7''-O-phosphohygromycin B
